Pathway figure: Telomeres are cap-like features at the ends of chromosomes that help protect them when cells divide
Paper: Targeting Telomerase and ATRX/DAXX Inducing Tumor Senescence and Apoptosis in the Malignant Glioma. Hueng-Chuen Fan, et al. Int J Mol Sci. 2019 Jan;20(1):200. PMC6337644, F3
Text mining of the figure suggests these Homo sapiens genes: ATRX, DAXX, CS, AACS

Caption: Telomeres are cap-like features at the ends of chromosomes that help protect them when cells divide. Telomeres contain thousands of repeats of the six-nucleotide sequence TTAGGG at the chromosome ends, with complementary DNA strand sequences AATCCC. 1. In the process of cell division, chromosome replication causes progressive telomere shortening, resulting in cell cycle arrest and apoptosis, leading to cellular senescence. 2. The shortening of telomeres can be counteracted by telomerase, which is made up of TERT, TERC, and specialized proteins. Telomerase maintains the length of telomeres stability by adding TTAGGG repeats to the end of the given chromosome, using its complementary TERC sequence as the template, together with TERT subunit as the catalytic component. 3. ALT is a phenomenon that 5–10% cancer cases exploit a telomerase-independent mechanism to elongate their telomeres []. The transformation from telomerase-dependent to ALT-mediated telomere lengthening may be one of strategies cancer cells adopt to escape cell senescence and apoptosis caused by telomerase dysfunction or absence [,]. ATRX, in collaboration with DAXX and H3.3 promotes the processes of telomere shortening [,,]. Evidence shows the ATRX/DAXX/H3.3 complex in ALT suppression and a good prognostic factor in GBMs []. Arrow: possible pathway. T-bar: inhibition.
